Gallic Acid
Bos taurus, Comparative Toxicogenomics Database, MeSH D005707

Gallic Acid results in decreased activity of protein:
- XDH (PMID 29071757)
